CSF1
Organism: Homo sapiens
Identifier: P09603
Protein name: Macrophage colony-stimulating factor 1

Regulation collected from pathway and interaction resources:
- CSF1R (Macrophage colony-stimulating factor 1 receptor) acts on CSF1 [CellCall, Cui2007, DIP, HINT, HPMR, HPRD, IntAct, PhosphoPoint, Wang; PMID 22153499, 22483114, 22902366, 26235028, 8355686, 1702217, 7883784, 2408759]
- SOCS1 (Suppressor of cytokine signaling 1) activates CSF1 [HPRD, Wang; PMID 11297560]
- SPI1 (Transcription factor PU.1) activates CSF1 [SPIKE; PMID 15676205]
- Signalling regulators without a cited paper, each inhibits CSF1: AIF1, IL3, PTPN1, PTPN2, SMARCB1 [Wang]
- Signalling regulators without a cited paper, each activates CSF1: CRP, CSF2, GAPDH, IFNG, IL10, IL1A, IL1B, IL6, INPP5D, LARGE1, PIK3CG, SELL, TGFB1, VEGFA [Wang]
- NFKB1 complex represses transcription of CSF1 [CytReg, ExTRI, TFactS, TRRUST; PMID 10199558, 10813537, 10919279, 11949945, 18566389, 1912581, 21106671, 21825016, 21895511, 7583532, 8515075]
- NFKB1+NFKB2 complex represses transcription of CSF1 [CytReg, ExTRI, TFactS, TRRUST; PMID 10199558, 10813537, 10919279, 11949945, 18566389, 1912581, 21106671, 21825016, 21895511, 7583532, 8515075]
- NFKB1+REL complex represses transcription of CSF1 [CytReg, ExTRI, TFactS, TRRUST; PMID 10199558, 10813537, 10919279, 11949945, 18566389, 1912581, 21106671, 21825016, 21895511, 7583532, 8515075]
- NFKB1+RELA complex represses transcription of CSF1 [CytReg, ExTRI, TFactS, TRRUST; PMID 10199558, 10813537, 10919279, 11949945, 18566389, 1912581, 21106671, 21825016, 21895511, 7583532, 8515075]
- NFKB1+RELB complex represses transcription of CSF1 [CytReg, ExTRI, TFactS, TRRUST; PMID 10199558, 10813537, 10919279, 11949945, 18566389, 1912581, 21106671, 21825016, 21895511, 7583532, 8515075]
- NFKB2 complex represses transcription of CSF1 [CytReg, ExTRI, TFactS, TRRUST; PMID 10199558, 10813537, 10919279, 11949945, 18566389, 1912581, 21106671, 21825016, 21895511, 7583532, 8515075]
- NFKB2+REL complex represses transcription of CSF1 [CytReg, ExTRI, TFactS, TRRUST; PMID 10199558, 10813537, 10919279, 11949945, 18566389, 1912581, 21106671, 21825016, 21895511, 7583532, 8515075]
- NFKB2+RELA complex represses transcription of CSF1 [CytReg, ExTRI, TFactS, TRRUST; PMID 10199558, 10813537, 10919279, 11949945, 18566389, 1912581, 21106671, 21825016, 21895511, 7583532, 8515075]
- NFKB2+RELB complex represses transcription of CSF1 [CytReg, ExTRI, TFactS, TRRUST; PMID 10199558, 10813537, 10919279, 11949945, 18566389, 1912581, 21106671, 21825016, 21895511, 7583532, 8515075]
- REL complex represses transcription of CSF1 [CytReg, ExTRI, TFactS, TRRUST; PMID 10199558, 10813537, 10919279, 11949945, 18566389, 1912581, 21106671, 21825016, 21895511, 7583532, 8515075]
- RELA complex represses transcription of CSF1 [CytReg, ExTRI, TFactS, TRRUST; PMID 10199558, 10813537, 10919279, 11949945, 18566389, 1912581, 21106671, 21825016, 21895511, 7583532, 8515075]
- RELA+RELB complex represses transcription of CSF1 [CytReg, ExTRI, TFactS, TRRUST; PMID 10199558, 10813537, 10919279, 11949945, 18566389, 1912581, 21106671, 21825016, 21895511, 7583532, 8515075]
- RELB complex represses transcription of CSF1 [CytReg, ExTRI, TFactS, TRRUST; PMID 10199558, 10813537, 10919279, 11949945, 18566389, 1912581, 21106671, 21825016, 21895511, 7583532, 8515075]
- REL+RELA complex represses transcription of CSF1 [CytReg, ExTRI, TFactS, TRRUST; PMID 10199558, 10813537, 10919279, 11949945, 18566389, 1912581, 21106671, 21825016, 21895511, 7583532, 8515075]
- REL+RELB complex represses transcription of CSF1 [CytReg, ExTRI, TFactS, TRRUST; PMID 10199558, 10813537, 10919279, 11949945, 18566389, 1912581, 21106671, 21825016, 21895511, 7583532, 8515075]
- RELA (Transcription factor p65) inhibits (majority of sources) or activates CSF1 [CytReg, ExTRI, HOCOMOCO, KEGG, TRRUST, DoRothEA confidence A; PMID 10919279, 11949945, 18566389, 21106671, 21825016, 21895511]
- SPI1 (Transcription factor PU.1) induces transcription of CSF1 [ARACNe-GTEx, CytReg, ExTRI, GEREDB, RegNetwork, TRED, TRRUST, DoRothEA confidence A; PMID 10080908, 12130514, 25574134, 8622667, 9632776, 9988737]
- FOSB+JUN complex induces transcription of CSF1 [CytReg, ExTRI, TRRUST; PMID 20925194, 24994901, 7642615, 8981362]
- FOSB+JUNB complex induces transcription of CSF1 [CytReg, ExTRI, TRRUST; PMID 20925194, 24994901, 7642615, 8981362]
- FOSB+JUND complex induces transcription of CSF1 [CytReg, ExTRI, TRRUST; PMID 20925194, 24994901, 7642615, 8981362]
- FOSL1+JUN complex induces transcription of CSF1 [CytReg, ExTRI, TRRUST; PMID 20925194, 24994901, 7642615, 8981362]
- FOSL1+JUNB complex induces transcription of CSF1 [CytReg, ExTRI, TRRUST; PMID 20925194, 24994901, 7642615, 8981362]
- FOSL1+JUND complex induces transcription of CSF1 [CytReg, ExTRI, TRRUST; PMID 20925194, 24994901, 7642615, 8981362]
- FOSL2+JUN complex induces transcription of CSF1 [CytReg, ExTRI, TRRUST; PMID 20925194, 24994901, 7642615, 8981362]
- FOSL2+JUNB complex induces transcription of CSF1 [CytReg, ExTRI, TRRUST; PMID 20925194, 24994901, 7642615, 8981362]
- FOSL2+JUND complex induces transcription of CSF1 [CytReg, ExTRI, TRRUST; PMID 20925194, 24994901, 7642615, 8981362]
- FOS+JUN complex induces transcription of CSF1 [CytReg, ExTRI, TRRUST; PMID 20925194, 24994901, 7642615, 8981362]
- FOS+JUNB complex induces transcription of CSF1 [CytReg, ExTRI, TRRUST; PMID 20925194, 24994901, 7642615, 8981362]
- FOS+JUND complex induces transcription of CSF1 [CytReg, ExTRI, TRRUST; PMID 20925194, 24994901, 7642615, 8981362]
- JUN (Transcription factor Jun) induces transcription of CSF1 [CytReg, ExTRI, TRRUST, DoRothEA confidence D; PMID 1448070, 24994901, 7642615, 8981358]
- JUN complex induces transcription of CSF1 [CytReg, ExTRI, TRRUST; PMID 20925194, 24994901, 7642615, 8981362]
- JUNB complex induces transcription of CSF1 [CytReg, ExTRI, TRRUST; PMID 20925194, 24994901, 7642615, 8981362]
- JUNB+JUND complex induces transcription of CSF1 [CytReg, ExTRI, TRRUST; PMID 20925194, 24994901, 7642615, 8981362]
- JUND complex induces transcription of CSF1 [CytReg, ExTRI, TRRUST; PMID 20925194, 24994901, 7642615, 8981362]
- JUN+JUNB complex induces transcription of CSF1 [CytReg, ExTRI, TRRUST; PMID 20925194, 24994901, 7642615, 8981362]
- JUN+JUND complex induces transcription of CSF1 [CytReg, ExTRI, TRRUST; PMID 20925194, 24994901, 7642615, 8981362]
- NFKB1 (Nuclear factor NF-kappa-B p105 subunit) induces transcription of CSF1 [CytReg, ExTRI, KEGG, RegNetwork, TFactS, TRED, TRRUST, DoRothEA confidence A; PMID 10919279, 11949945, 18566389, 7583532]
- SP1 (Transcription factor Sp1) represses transcription of CSF1 [CytReg, ExTRI; PMID 8107489, 8407965, 8981362, 9819371]
- FOS (Protein c-Fos) represses transcription of CSF1 [CytReg, ExTRI, PAZAR, DoRothEA confidence D; PMID 1448070, 20869948, 24994901]
- RUNX1 (Runt-related transcription factor 1) induces transcription of CSF1 [ARACNe-GTEx, ExTRI, TRRUST, DoRothEA confidence D; PMID 7969146, 8622667, 9632776]
- ABL1 (Tyrosine-protein kinase ABL1) induces transcription of CSF1 [TRRUST; PMID 18619508, 23418320]
- EGR1 (Early growth response protein 1) represses transcription of CSF1 [CytReg, ExTRI, PAZAR, DoRothEA confidence D; PMID 8407965, 9819371]
- SP3 (Transcription factor Sp3) induces transcription of CSF1 [CytReg, ExTRI; PMID 8407965, 8981362]
- STAT1 (Signal transducer and activator of transcription 1-alpha/beta) induces transcription of CSF1 [DoRothEA-A, ENCODE-proximal, ExTRI, HTRI, HTRIdb, NTNU.Curated, ORegAnno, PAZAR, RegNetwork, TRED, DoRothEA confidence A; PMID 15624698, 22951020]
- AR (Androgen receptor) regulates transcription of CSF1 [HTRIdb; PMID 20610535]
- ATF3 (Cyclic AMP-dependent transcription factor ATF-3) represses transcription of CSF1 [CytReg; PMID 24994901]
- BCL6 (B-cell lymphoma 6 protein) represses transcription of CSF1 [CytReg; PMID 21106671]
- CEBPA (CCAAT/enhancer-binding protein alpha) induces transcription of CSF1 [PAZAR, RegNetwork, TRED, TRRUST, DoRothEA confidence A; PMID 9632776]
- GFI1 (Zinc finger protein Gfi-1) represses transcription of CSF1 [CytReg; PMID 18328744]
- NOTCH1 (Neurogenic locus notch homolog protein 1) represses transcription of CSF1 [TFactS; PMID 12411305]
- PPARG (Peroxisome proliferator-activated receptor gamma) represses transcription of CSF1 [CytReg, GEREDB, TRRUST, DoRothEA confidence D; PMID 18566389]
- RBPJ (Recombining binding protein suppressor of hairless) represses transcription of CSF1 [TFactS; PMID 12411305]
- REL (Proto-oncogene c-Rel) represses transcription of CSF1 [CytReg; PMID 18566389]
- SMAD1 (SMAD family member 1) induces transcription of CSF1 [NTNU.Curated; PMID 16707491]
- SMAD4 (SMAD family member 4) induces transcription of CSF1 [ExTRI, NTNU.Curated; PMID 16707491]
- SMAD5 (SMAD family member 5) induces transcription of CSF1 [NTNU.Curated; PMID 16707491]
- SMARCB1 (SWI/SNF-related matrix-associated actin-dependent regulator of chromatin subfamily B member 1) induces transcription of CSF1 [SIGNOR; PMID 16267391]
- TP63 (Tumor protein 63) induces transcription of CSF1 [HTRI, HTRIdb, DoRothEA confidence D; PMID 17521434]
- WT1 (Wilms tumor protein) induces transcription of CSF1 [CytReg, ExTRI; PMID 8407965]
- hsa-miR-128a targets the mRNA of CSF1 [miRTarBase; PMID 22909061, 23019226, 24415783]
- hsa-miR-130a targets the mRNA of CSF1 [miRTarBase, miRecords; PMID 14697198, 18823650]
- hsa-miR-148b targets the mRNA of CSF1 [miRTarBase; PMID 23233531, 23238785]
- hsa-miR-130b-3p targets the mRNA of CSF1 [miRTarBase; PMID 22005523]
- hsa-miR-152-3p targets the mRNA of CSF1 [miRTarBase; PMID 22909061]
- Small molecules without a cited paper, each acts on CSF1: 457193 [CancerDrugsDB]
- Binding partners, no direction known: CSF1 [DIP, HINT, HPRD, IntAct; PMID 22153499, 22902366, 1455231, 22826234, 26235028, 28655719, 1733926, 8422357]; SGTA [HuRI, IntAct; PMID 25416956, 32296183]

Intercellular roles and location: cell surface, cell surface ligand, extracellular, intracellular, ligand, plasma membrane, plasma membrane transmembrane, receptor, secreted, transmembrane, transmembrane predicted
SIGNOR pathways: iCAF signaling in PDAC
SignaLink pathways: JAK/STAT